iEC1372_W3110: Cell Envelope Biosynthesis
Organism: Escherichia coli str. K-12 substr. W3110
134 reactions and 53 genes.
The model file names no subsystems; reactions are grouped by the subsystem or pathway that their identifiers have in BiGG, VMH, KEGG or MetaCyc, so a group may be only a fragment of its pathway.

- Acetoacetyl-ACP + H+ + NADPH <-> (3R)-3-Hydroxyacyl-[acyl-carrier protein] + NADP+ in the cytosol. 3-oxoacyl-[acyl-carrier-protein] reductase (n-C4:0) (EC 1.1.1.100), encoded by fabG [Y7U_RS05705].
- (3R)-3-Hydroxyacyl-[acyl-carrier protein] -> But-2-enoyl-[acyl-carrier protein] + H2O in the cytosol. 3-hydroxyacyl-[acyl-carrier-protein] dehydratase (n-C4:0) (EC 4.2.1.58), encoded by Y7U_RS04950 or Y7U_RS00910.
- But-2-enoyl-[acyl-carrier protein] + H+ + NADH -> Butyryl-ACP (n-C4:0ACP) + NAD+ in the cytosol. Enoyl-[acyl-carrier-protein] reductase (NADH) (n-C4:0) (EC 2.3.1.-), encoded by Y7U_RS06760.
- Butyryl-ACP (n-C4:0ACP) + H+ + Malonyl-[acyl-carrier protein] -> 3-Oxohexanoyl-[acyl-carrier protein] + Acyl carrier protein + CO2 in the cytosol. 3-oxoacyl-[acyl-carrier-protein] synthase (n-C6:0) (EC 2.3.1.86), encoded by Y7U_RS05715 or Y7U_RS12165.
- 3-Oxohexanoyl-[acyl-carrier protein] + H+ + NADPH <-> (R)-3-Hydroxyhexanoyl-[acyl-carrier protein] + NADP+ in the cytosol. 3-oxoacyl-[acyl-carrier-protein] reductase (n-C6:0) (EC 2.3.1.86, 2.3.1.-, 2.3.1.85, 1.1.1.100), encoded by fabG [Y7U_RS05705].
- (R)-3-Hydroxyhexanoyl-[acyl-carrier protein] -> H2O + Trans-Hex-2-enoyl-[acyl-carrier protein] in the cytosol. 3-hydroxyacyl-[acyl-carrier-protein] dehydratase (n-C6:0) (EC 2.3.1.85, 4.2.1.58, 2.3.1.86, 4.2.1.59, 2.3.1.-), encoded by Y7U_RS04950 or Y7U_RS00910.
- H+ + NADH + Trans-Hex-2-enoyl-[acyl-carrier protein] -> Hexanoyl-ACP (n-C6:0ACP) + NAD+ in the cytosol. Enoyl-[acyl-carrier-protein] reductase (NADH) (n-C6:0) (EC 2.3.1.-), encoded by Y7U_RS06760.
- H+ + Hexanoyl-ACP (n-C6:0ACP) + Malonyl-[acyl-carrier protein] -> 3-Oxooctanoyl-[acyl-carrier protein] + Acyl carrier protein + CO2 in the cytosol. 3-oxoacyl-[acyl-carrier-protein] synthase (n-C8:0) (EC 2.3.1.86), encoded by Y7U_RS12165 or Y7U_RS05715.
- 3-Oxooctanoyl-[acyl-carrier protein] + H+ + NADPH <-> (R)-3-Hydroxyoctanoyl-[acyl-carrier protein] + NADP+ in the cytosol. 3-oxoacyl-[acyl-carrier-protein] reductase (n-C8:0) (EC 2.3.1.86, 2.3.1.-, 2.3.1.85, 1.1.1.100), encoded by fabG [Y7U_RS05705].
- (R)-3-Hydroxyoctanoyl-[acyl-carrier protein] -> H2O + Trans-Oct-2-enoyl-[acyl-carrier protein] in the cytosol. 3-hydroxyacyl-[acyl-carrier-protein] dehydratase (n-C8:0) (EC 2.3.1.85, 4.2.1.58, 2.3.1.86, 4.2.1.61, 4.2.1.59, 2.3.1.-), encoded by Y7U_RS04950 or Y7U_RS00910.
- H+ + NADH + Trans-Oct-2-enoyl-[acyl-carrier protein] -> NAD+ + Octanoyl-ACP (n-C8:0ACP) in the cytosol. Enoyl-[acyl-carrier-protein] reductase (NADH) (n-C8:0) (EC 2.3.1.-), encoded by Y7U_RS06760.
- H+ + Malonyl-[acyl-carrier protein] + Octanoyl-ACP (n-C8:0ACP) -> 3-Oxodecanoyl-[acyl-carrier protein] + Acyl carrier protein + CO2 in the cytosol. 3-oxoacyl-[acyl-carrier-protein] synthase (n-C10:0) (EC 2.3.1.86), encoded by Y7U_RS12165 or Y7U_RS05715.
- 3-Oxodecanoyl-[acyl-carrier protein] + H+ + NADPH <-> (R)-3-Hydroxydecanoyl-[acyl-carrier protein] + NADP+ in the cytosol. 3-oxoacyl-[acyl-carrier-protein] reductase (n-C10:0) (EC 2.3.1.86, 2.3.1.-, 2.3.1.85, 1.1.1.100), encoded by fabG [Y7U_RS05705].
- (R)-3-Hydroxydecanoyl-[acyl-carrier protein] -> H2O + Trans-Dec-2-enoyl-[acyl-carrier protein] in the cytosol. 3-hydroxyacyl-[acyl-carrier-protein] dehydratase (n-C10:0) (EC 2.3.1.85, 4.2.1.58, 4.2.1.60, 2.3.1.86, 4.2.1.61, 4.2.1.59, 2.3.1.-), encoded by Y7U_RS04950 or Y7U_RS00910.
- Trans-Dec-2-enoyl-[acyl-carrier protein] <-> Cis-dec-3-enoyl-[acyl-carrier protein] (n-C10:1) in the cytosol. Trans-2-decenoyl-ACP isomerase, encoded by Y7U_RS04950.
- Cis-dec-3-enoyl-[acyl-carrier protein] (n-C10:1) + H+ + Malonyl-[acyl-carrier protein] -> 3-oxo-cis-dodec-5-enoyl-[acyl-carrier protein] + Acyl carrier protein + CO2 in the cytosol. 3-oxoacyl-[acyl-carrier-protein] synthase (n-C12:1) (EC 2.3.1.41), encoded by Y7U_RS12165.
- 3-oxo-cis-dodec-5-enoyl-[acyl-carrier protein] + H+ + NADPH -> (R)-3-hydroxy-cis-dodec-5-enoyl-[acyl-carrier protein] + NADP+ in the cytosol. 3-oxoacyl-[acyl-carrier-protein] reductase (n-C12:1) (EC 1.1.1.100), encoded by fabG [Y7U_RS05705].
- (R)-3-hydroxy-cis-dodec-5-enoyl-[acyl-carrier protein] -> H2O + Trans-3-cis-5-dodecenoyl-[acyl-carrier protein] in the cytosol. 3-hydroxyacyl-[acyl-carrier-protein] dehydratase (n-C12:1) (EC 4.2.1.61), encoded by Y7U_RS00910 or Y7U_RS04950.
- H+ + NADH + Trans-3-cis-5-dodecenoyl-[acyl-carrier protein] -> Cis-dodec-5-enoyl-[acyl-carrier protein] (n-C12:1) + NAD+ in the cytosol. Enoyl-[acyl-carrier-protein] reductase (NADH) (n-C12:1) (EC 1.3.1.9), encoded by Y7U_RS06760.
- Cis-dodec-5-enoyl-[acyl-carrier protein] (n-C12:1) + H+ + Malonyl-[acyl-carrier protein] -> 3-oxo-cis-myristol-7-eoyl-[acyl-carrier protein] + Acyl carrier protein + CO2 in the cytosol. 3-oxoacyl-[acyl-carrier-protein] synthase (n-C14:1) (EC 2.3.1.41), encoded by Y7U_RS12165.
- 3-oxo-cis-myristol-7-eoyl-[acyl-carrier protein] + H+ + NADPH -> (R)-3-hydroxy-cis-myristol-7-eoyl-[acyl-carrier protein] + NADP+ in the cytosol. 3-oxoacyl-[acyl-carrier-protein] reductase (n-C14:1) (EC 1.1.1.100), encoded by fabG [Y7U_RS05705].
- (R)-3-hydroxy-cis-myristol-7-eoyl-[acyl-carrier protein] -> H2O + Trans-3-cis-7-myristoleoyl-[acyl-carrier protein] in the cytosol. 3-hydroxyacyl-[acyl-carrier-protein] dehydratase (n-C14:1) (EC 4.2.1.61), encoded by Y7U_RS04950 or Y7U_RS00910.
- H+ + NADH + Trans-3-cis-7-myristoleoyl-[acyl-carrier protein] -> NAD+ + Cis-tetradec-7-enoyl-[acyl-carrier protein] (n-C14:1) in the cytosol. Enoyl-[acyl-carrier-protein] reductase (NADH) (n-C14:1) (EC 1.3.1.9), encoded by Y7U_RS06760.
- H+ + Malonyl-[acyl-carrier protein] + Cis-tetradec-7-enoyl-[acyl-carrier protein] (n-C14:1) -> 3-oxo-cis-palm-9-eoyl-[acyl-carrier protein] + Acyl carrier protein + CO2 in the cytosol. 3-oxoacyl-[acyl-carrier-protein] synthase (n-C16:1) (EC 2.3.1.41), encoded by Y7U_RS12165.
- 3-oxo-cis-palm-9-eoyl-[acyl-carrier protein] + H+ + NADPH -> (R)-3-hydroxy-cis-palm-9-eoyl-[acyl-carrier protein] + NADP+ in the cytosol. 3-oxoacyl-[acyl-carrier-protein] reductase (n-C16:1) (EC 1.1.1.100), encoded by fabG [Y7U_RS05705].
- (R)-3-hydroxy-cis-palm-9-eoyl-[acyl-carrier protein] -> H2O + Trans-3-cis-9-palmitoleoyl-[acyl-carrier protein] in the cytosol. 3-hydroxyacyl-[acyl-carrier-protein] dehydratase (n-C16:1) (EC 4.2.1.61), encoded by Y7U_RS00910 or Y7U_RS04950.
- H+ + NADPH + Trans-3-cis-9-palmitoleoyl-[acyl-carrier protein] -> Cis-hexadec-9-enoyl-[acyl-carrier protein] (n-C16:1) + NADP+ in the cytosol. Enoyl-[acyl-carrier-protein] reductase (NADPH) (n-C16:1) (EC 1.3.1.10), encoded by Y7U_RS06760.
- H+ + Cis-hexadec-9-enoyl-[acyl-carrier protein] (n-C16:1) + Malonyl-[acyl-carrier protein] -> 3-oxo-cis-vacc-11-enoyl-[acyl-carrier protein] + Acyl carrier protein + CO2 in the cytosol. 3-oxoacyl-[acyl-carrier-protein] synthase (n-C18:1) (EC 2.3.1.179), encoded by Y7U_RS05715.
- 3-oxo-cis-vacc-11-enoyl-[acyl-carrier protein] + H+ + NADPH -> (R)-3-hydroxy-cis-vacc-11-enoyl-[acyl-carrier protein] + NADP+ in the cytosol. 3-oxoacyl-[acyl-carrier-protein] reductase (n-C18:1) (EC 1.1.1.100), encoded by fabG [Y7U_RS05705].
- (R)-3-hydroxy-cis-vacc-11-enoyl-[acyl-carrier protein] -> H2O + Trans-3-cis-11-vacceoyl-[acyl-carrier protein] in the cytosol. 3-hydroxyacyl-[acyl-carrier-protein] dehydratase (n-C18:1) (EC 4.2.1.61), encoded by Y7U_RS04950 or Y7U_RS00910.
- H+ + NADH + Trans-3-cis-11-vacceoyl-[acyl-carrier protein] -> NAD+ + Cis-octadec-11-enoyl-[acyl-carrier protein] (n-C18:1) in the cytosol. Enoyl-[acyl-carrier-protein] reductase (NADH) (n-C18:1) (EC 1.3.1.9), encoded by Y7U_RS06760.
- H+ + NADPH + Trans-3-cis-11-vacceoyl-[acyl-carrier protein] -> NADP+ + Cis-octadec-11-enoyl-[acyl-carrier protein] (n-C18:1) in the cytosol. Enoyl-[acyl-carrier-protein] reductase (NADPH) (n-C18:1) (EC 1.3.1.10), encoded by Y7U_RS06760.
- Acyl carrier protein + ATP + Octadecenoate (n-C18:1) -> AMP + Cis-octadec-11-enoyl-[acyl-carrier protein] (n-C18:1) + Diphosphate in the cytosol. Acyl-[acyl-carrier-protein] synthetase  (n-C18:1), encoded by Y7U_RS14740 and Y7U_RS05710.
- Acyl carrier protein + ATP + Tetradecanoate (n-C14:0) -> AMP + Myristoyl-ACP (n-C14:0ACP) + Diphosphate in the cytosol. Acyl-[acyl-carrier-protein] synthetase (n-C14:0) (EC 6.2.1.20), encoded by Y7U_RS14740 and Y7U_RS05710.
- H+ + Malonyl-[acyl-carrier protein] + Myristoyl-ACP (n-C14:0ACP) -> 3-Oxohexadecanoyl-[acyl-carrier protein] + Acyl carrier protein + CO2 in the cytosol. 3-oxoacyl-[acyl-carrier-protein] synthase (n-C16:0) (EC 2.3.1.86), encoded by Y7U_RS12165 or Y7U_RS05715.
- 3-Oxohexadecanoyl-[acyl-carrier protein] + H+ + NADPH <-> R-3-hydroxypalmitoyl-[acyl-carrier protein] + NADP+ in the cytosol. 3-oxoacyl-[acyl-carrier-protein] reductase (n-C16:0) (EC 2.3.1.86, 2.3.1.-, 2.3.1.85, 1.1.1.100), encoded by fabG [Y7U_RS05705].
- R-3-hydroxypalmitoyl-[acyl-carrier protein] -> H2O + Trans-Hexadec-2-enoyl-[acyl-carrier protein] in the cytosol. 3-hydroxyacyl-[acyl-carrier-protein] dehydratase (n-C16:0) (EC 2.3.1.85, 2.3.1.86, 4.2.1.61, 4.2.1.59, 2.3.1.-), encoded by Y7U_RS04950 or Y7U_RS00910.
- H+ + NADH + Trans-Hexadec-2-enoyl-[acyl-carrier protein] -> NAD+ + Palmitoyl-ACP (n-C16:0ACP) in the cytosol. Enoyl-[acyl-carrier-protein] reductase (NADH) (n-C16:0) (EC 1.3.1.9), encoded by Y7U_RS06760.
- H+ + Malonyl-[acyl-carrier protein] + Palmitoyl-ACP (n-C16:0ACP) -> 3-Oxooctadecanoyl-[acyl-carrier protein] + Acyl carrier protein + CO2 in the cytosol. 3-oxoacyl-[acyl-carrier-protein] synthase (n-C18:0) (EC 2.3.1.41), encoded by Y7U_RS05715 or Y7U_RS12165.
- 3-Oxooctadecanoyl-[acyl-carrier protein] + H+ + NADPH <-> (R)-3-Hydroxyoctadecanoyl-[acyl-carrier protein] + NADP+ in the cytosol. 3-oxoacyl-[acyl-carrier-protein] reductase (n-C18:0) (EC 1.1.1.100), encoded by fabG [Y7U_RS05705].
- (R)-3-Hydroxyoctadecanoyl-[acyl-carrier protein] -> H2O + Trans-octadec-2-enoyl-[acyl-carrier protein] in the cytosol. 3-hydroxyacyl-[acyl-carrier-protein] dehydratase (n-C18:0) (EC 4.2.1.61, 4.2.1.-, 2.3.1.-), encoded by Y7U_RS04950 or Y7U_RS00910.
- H+ + NADH + Trans-octadec-2-enoyl-[acyl-carrier protein] -> NAD+ + Octadecanoyl-ACP (n-C18:0ACP) in the cytosol. Enoyl-[acyl-carrier-protein] reductase (NADH) (n-C18:0) (EC 1.3.1.9), encoded by Y7U_RS06760.
- H+ + NADPH + Trans-octadec-2-enoyl-[acyl-carrier protein] -> NADP+ + Octadecanoyl-ACP (n-C18:0ACP) in the cytosol. Enoyl-[acyl-carrier-protein] reductase (NADPH) (n-C18:0) (EC 1.3.1.10), encoded by Y7U_RS06760.
- Acyl carrier protein + ATP + Tetradecenoate (n-C14:1) -> AMP + Diphosphate + Cis-tetradec-7-enoyl-[acyl-carrier protein] (n-C14:1) in the cytosol. Acyl-[acyl-carrier-protein] synthetase  (n-C14:1) (EC 6.2.1.20), encoded by Y7U_RS14740 and Y7U_RS05710.
- H2O + Cis-tetradec-7-enoyl-[acyl-carrier protein] (n-C14:1) -> Acyl carrier protein + H+ + Tetradecenoate (n-C14:1) in the cytosol. Fatty-acyl-ACP hydrolase (EC 3.1.2.14), encoded by Y7U_RS02080.
- Acyl carrier protein + ATP + Hexadecanoate (n-C16:0) -> AMP + Palmitoyl-ACP (n-C16:0ACP) + Diphosphate in the cytosol. Acyl-[acyl-carrier-protein] synthetase  (n-C16:0) (EC 6.2.1.20), encoded by Y7U_RS14740 and Y7U_RS05710.
- H2O + Palmitoyl-ACP (n-C16:0ACP) -> Acyl carrier protein + H+ + Hexadecanoate (n-C16:0) in the cytosol. Fatty-acyl-ACP hydrolase (EC 3.1.2.14), encoded by Y7U_RS02080.
- Acyl carrier protein + ATP + Hexadecenoate (n-C16:1) -> AMP + Cis-hexadec-9-enoyl-[acyl-carrier protein] (n-C16:1) + Diphosphate in the cytosol. Acyl-[acyl-carrier-protein] synthetase  (n-C16:1), encoded by Y7U_RS14740 and Y7U_RS05710.
- H2O + Cis-hexadec-9-enoyl-[acyl-carrier protein] (n-C16:1) -> Acyl carrier protein + H+ + Hexadecenoate (n-C16:1) in the cytosol. Fatty-acyl-ACP hydrolase (EC 3.1.2.14), encoded by Y7U_RS02080.
- Acyl carrier protein + ATP + Octadecanoate (n-C18:0) -> AMP + Octadecanoyl-ACP (n-C18:0ACP) + Diphosphate in the cytosol. Acyl-[acyl-carrier-protein] synthetase  (n-C18:0) (EC 6.2.1.20), encoded by Y7U_RS14740 and Y7U_RS05710.
- Acyl carrier protein + ATP + Dodecanoate (n-C12:0) -> AMP + Dodecanoyl-ACP (n-C12:0ACP) + Diphosphate in the cytosol. Acyl-[acyl-carrier-protein] synthetase  (n-C12:0) (EC 6.2.1.), encoded by Y7U_RS14740 and Y7U_RS05710.
- Dodecanoyl-ACP (n-C12:0ACP) + H+ + Malonyl-[acyl-carrier protein] -> 3-Oxotetradecanoyl-[acyl-carrier protein] + Acyl carrier protein + CO2 in the cytosol. 3-oxoacyl-[acyl-carrier-protein] synthase (n-C14:0) (EC 2.3.1.86), encoded by Y7U_RS12165 or Y7U_RS05715.
- 3-Oxotetradecanoyl-[acyl-carrier protein] + H+ + NADPH <-> (R)-3-Hydroxytetradecanoyl-[acyl-carrier protein] + NADP+ in the cytosol. 3-oxoacyl-[acyl-carrier-protein] reductase (n-C14:0) (EC 2.3.1.86, 2.3.1.-, 2.3.1.85, 1.1.1.100), encoded by fabG [Y7U_RS05705].
- (R)-3-Hydroxytetradecanoyl-[acyl-carrier protein] -> H2O + Trans-Tetradec-2-enoyl-[acyl-carrier protein] in the cytosol. 3-hydroxyacyl-[acyl-carrier-protein] dehydratase (n-C14:0) (EC 2.3.1.85, 2.3.1.86, 4.2.1.61, 4.2.1.59, 2.3.1.-), encoded by Y7U_RS04950 or Y7U_RS00910.
- H+ + NADH + Trans-Tetradec-2-enoyl-[acyl-carrier protein] -> Myristoyl-ACP (n-C14:0ACP) + NAD+ in the cytosol. Enoyl-[acyl-carrier-protein] reductase (NADH) (n-C14:0) (EC 2.3.1.-), encoded by Y7U_RS06760.
- H2O + Myristoyl-ACP (n-C14:0ACP) -> Acyl carrier protein + H+ + Tetradecanoate (n-C14:0) in the cytosol. Fatty-acyl-ACP hydrolase (EC 3.1.2.14), encoded by Y7U_RS02080.
- Acyl carrier protein + ATP + Decanoate (n-C10:0) -> AMP + Decanoyl-ACP (n-C10:0ACP) + Diphosphate in the cytosol. Acyl-[acyl-carrier-protein] synthetase  (n-C10:0) (EC 6.2.1.20), encoded by Y7U_RS14740 and Y7U_RS05710.
- Decanoyl-ACP (n-C10:0ACP) + H+ + Malonyl-[acyl-carrier protein] -> 3-Oxododecanoyl-[acyl-carrier protein] + Acyl carrier protein + CO2 in the cytosol. 3-oxoacyl-[acyl-carrier-protein] synthase (n-C12:0) (EC 2.3.1.86), encoded by Y7U_RS05715 or Y7U_RS12165.
- 3-Oxododecanoyl-[acyl-carrier protein] + H+ + NADPH <-> (R)-3-Hydroxydodecanoyl-[acyl-carrier protein] + NADP+ in the cytosol. 3-oxoacyl-[acyl-carrier-protein] reductase (n-C12:0) (EC 2.3.1.86, 2.3.1.-, 2.3.1.85, 1.1.1.100), encoded by fabG [Y7U_RS05705].
- (R)-3-Hydroxydodecanoyl-[acyl-carrier protein] -> H2O + Trans-Dodec-2-enoyl-[acyl-carrier protein] in the cytosol. 3-hydroxyacyl-[acyl-carrier-protein] dehydratase (n-C12:0) (EC 2.3.1.85, 4.2.1.58, 4.2.1.60, 2.3.1.86, 4.2.1.61, 4.2.1.59, 2.3.1.-), encoded by Y7U_RS00910 or Y7U_RS04950.
- H+ + NADH + Trans-Dodec-2-enoyl-[acyl-carrier protein] -> Dodecanoyl-ACP (n-C12:0ACP) + NAD+ in the cytosol. Enoyl-[acyl-carrier-protein] reductase (NADH) (n-C12:0) (EC 2.3.1.-), encoded by Y7U_RS06760.
- Dodecanoyl-ACP (n-C12:0ACP) + H2O -> Acyl carrier protein + Dodecanoate (n-C12:0) + H+ in the cytosol. Fatty-acyl-ACP hydrolase (EC 3.1.2.21), encoded by Y7U_RS02080.
- Acyl carrier protein + ATP + Octanoate (n-C8:0) -> AMP + Octanoyl-ACP (n-C8:0ACP) + Diphosphate in the cytosol. Acyl-[acyl-carrier-protein] synthetase  (n-C8:0) (EC 6.2.1.), encoded by Y7U_RS14740 and Y7U_RS05710.
- H2O + Octanoyl-ACP (n-C8:0ACP) -> Acyl carrier protein + H+ + Octanoate (n-C8:0) in the cytosol. Fatty-acyl-ACP hydrolase (EC 3.1.2.21), encoded by Y7U_RS02080.
- H+ + NADPH + Trans-Dodec-2-enoyl-[acyl-carrier protein] -> Dodecanoyl-ACP (n-C12:0ACP) + NADP+ in the cytosol. Enoyl-[acyl-carrier-protein] reductase (NADPH) (n-C12:0) (EC 2.3.1.86), encoded by Y7U_RS06760.
- Decanoyl-ACP (n-C10:0ACP) + H2O -> Acyl carrier protein + Decanoate (n-C10:0) + H+ in the cytosol. Fatty-acyl-ACP hydrolase (EC 3.1.2.21), encoded by Y7U_RS02080.
- H+ + NADPH + Trans-Tetradec-2-enoyl-[acyl-carrier protein] -> Myristoyl-ACP (n-C14:0ACP) + NADP+ in the cytosol. Enoyl-[acyl-carrier-protein] reductase (NADPH) (n-C14:0) (EC 2.3.1.86), encoded by Y7U_RS06760.
- H+ + NADPH + Trans-Hexadec-2-enoyl-[acyl-carrier protein] -> NADP+ + Palmitoyl-ACP (n-C16:0ACP) in the cytosol. Enoyl-[acyl-carrier-protein] reductase (NADPH) (n-C16:0) (EC 1.3.1.10), encoded by Y7U_RS06760.
- H+ + NADH + Trans-3-cis-9-palmitoleoyl-[acyl-carrier protein] -> Cis-hexadec-9-enoyl-[acyl-carrier protein] (n-C16:1) + NAD+ in the cytosol. Enoyl-[acyl-carrier-protein] reductase (NADH) (n-C16:1) (EC 1.3.1.9), encoded by Y7U_RS06760.
- H+ + NADPH + Trans-3-cis-7-myristoleoyl-[acyl-carrier protein] -> NADP+ + Cis-tetradec-7-enoyl-[acyl-carrier protein] (n-C14:1) in the cytosol. Enoyl-[acyl-carrier-protein] reductase (NADPH) (n-C14:1) (EC 1.3.1.10), encoded by Y7U_RS06760.
- H+ + NADPH + Trans-3-cis-5-dodecenoyl-[acyl-carrier protein] -> Cis-dodec-5-enoyl-[acyl-carrier protein] (n-C12:1) + NADP+ in the cytosol. Enoyl-[acyl-carrier-protein] reductase (NADPH) (n-C12:1) (EC 1.3.1.10), encoded by Y7U_RS06760.
- H+ + NADH + Trans-Dec-2-enoyl-[acyl-carrier protein] -> Decanoyl-ACP (n-C10:0ACP) + NAD+ in the cytosol. Enoyl-[acyl-carrier-protein] reductase (NADH) (n-C10:0) (EC 2.3.1.-), encoded by Y7U_RS06760.
- H+ + NADPH + Trans-Dec-2-enoyl-[acyl-carrier protein] -> Decanoyl-ACP (n-C10:0ACP) + NADP+ in the cytosol. Enoyl-[acyl-carrier-protein] reductase (NADPH) (n-C10:0) (EC 2.3.1.86), encoded by Y7U_RS06760.
- H+ + NADPH + Trans-Oct-2-enoyl-[acyl-carrier protein] -> NADP+ + Octanoyl-ACP (n-C8:0ACP) in the cytosol. Enoyl-[acyl-carrier-protein] reductase (NADPH) (n-C8:0) (EC 2.3.1.86), encoded by Y7U_RS06760.
- H+ + NADPH + Trans-Hex-2-enoyl-[acyl-carrier protein] -> Hexanoyl-ACP (n-C6:0ACP) + NADP+ in the cytosol. Enoyl-[acyl-carrier-protein] reductase (NADPH) (n-C6:0) (EC 2.3.1.86), encoded by Y7U_RS06760.
- But-2-enoyl-[acyl-carrier protein] + H+ + NADPH -> Butyryl-ACP (n-C4:0ACP) + NADP+ in the cytosol. Enoyl-[acyl-carrier-protein] reductase (NADPH) (n-C4:0) (EC 2.3.1.86), encoded by Y7U_RS06760.
- 2 D-Alanine + ATP <-> ADP + D-Alanyl-D-alanine + H+ + Phosphate in the cytosol. D-alanine-D-alanine ligase (reversible) (EC 6.3.2.4), encoded by Y7U_RS01960 or ddl [Y7U_RS00470].
- D-Alanyl-D-alanine + ATP + UDP-N-acetylmuramoyl-L-alanyl-D-gamma-glutamyl-meso-2,6-diaminopimelate -> ADP + H+ + Phosphate + UDP-N-acetylmuramoyl-L-alanyl-D-glutamyl-meso-2,6-diaminopimeloyl-D-alanyl-D-alanine in the cytosol. UDP-N-acetylmuramoyl-L-alanyl-D-glutamyl-meso-2,6-diaminopimeloyl-D-alanyl-D-alanine synthetase (EC 6.3.2.10), encoded by murF [Y7U_RS00440].
- Undecaprenyl phosphate + UDP-N-acetylmuramoyl-L-alanyl-D-glutamyl-meso-2,6-diaminopimeloyl-D-alanyl-D-alanine -> Undecaprenyl-diphospho-N-acetylmuramoyl-L-alanyl-D-glutamyl-meso-2,6-diaminopimeloyl-D-alanyl-D-alanine + UMP in the cytosol. Phospho-N-acetylmuramoyl-pentapeptide-transferase (meso-2,6-diaminopimelate) (EC 2.7.8.13), encoded by mraY [Y7U_RS00445].
- UDP-N-acetyl-D-glucosamine + Undecaprenyl-diphospho-N-acetylmuramoyl-L-alanyl-D-glutamyl-meso-2,6-diaminopimeloyl-D-alanyl-D-alanine -> H+ + Undecaprenyl-diphospho-N-acetylmuramoyl-(N-acetylglucosamine)-L-ala-D-glu-meso-2,6-diaminopimeloyl-D-ala-D-ala + UDP in the cytosol. UDP-N-acetylglucosamine-N-acetylmuramyl-(pentapeptide)pyrophosphoryl-undecaprenol N-acetylglucosamine transferase (EC 2.4.1.227), encoded by murG [Y7U_RS00460].
- Ethanolamine -> Acetaldehyde + Ammonium in the cytosol. Ethanolamine ammonia-lyase (EC 4.3.1.7), encoded by Y7U_RS12765 and Y7U_RS12770.
- ATP [cytosol] + CoA [cytosol] + Decanoate (n-C10:0) [periplasm] + H+ [periplasm] -> AMP [cytosol] + Decanoyl-CoA (n-C10:0CoA) [cytosol] + H+ [cytosol] + Diphosphate [cytosol]. Fatty-acid-CoA ligase (decanoate transport via vectoral Co-A coupling), encoded by Y7U_RS09460 or Y7U_RS08915.
- Decanoyl-CoA (n-C10:0CoA) + H2O -> CoA + Decanoate (n-C10:0) + H+ in the cytosol. Fatty-acid-CoA thioesterase (decanoate) (EC 3.1.2.2), encoded by Y7U_RS02330.
- ATP [cytosol] + CoA [cytosol] + Dodecanoate (n-C12:0) [periplasm] + H+ [periplasm] -> AMP [cytosol] + Dodecanoyl-CoA (n-C12:0CoA) [cytosol] + H+ [cytosol] + Diphosphate [cytosol]. Fatty-acid-CoA ligase (dodecanoate transport via vectoral Co-A coupling), encoded by Y7U_RS08915 or Y7U_RS09460.
- Dodecanoyl-CoA (n-C12:0CoA) + H2O -> CoA + Dodecanoate (n-C12:0) + H+ in the cytosol. Fatty-acid-CoA thioesterase (dodecanoate) (EC 3.1.2.2), encoded by Y7U_RS02330.
- ATP [cytosol] + CoA [cytosol] + H+ [periplasm] + Tetradecanoate (n-C14:0) [periplasm] -> AMP [cytosol] + H+ [cytosol] + Diphosphate [cytosol] + Tetradecanoyl-CoA (n-C14:0CoA) [cytosol]. Fatty-acid-CoA ligase (tetradecanoate transport via vectoral Co-A coupling), encoded by Y7U_RS08915 or Y7U_RS09460.
- H2O + Tetradecanoyl-CoA (n-C14:0CoA) -> CoA + H+ + Tetradecanoate (n-C14:0) in the cytosol. Fatty-acid-CoA thioesterase (tetradecanoate) (EC 3.1.2.2), encoded by Y7U_RS02330.
- ATP [cytosol] + CoA [cytosol] + H+ [periplasm] + Tetradecenoate (n-C14:1) [periplasm] -> AMP [cytosol] + H+ [cytosol] + Diphosphate [cytosol] + Tetradecenoyl-CoA (n-C14:1CoA) [cytosol]. Fatty-acid-CoA ligase (tetradecenoate transport via vectoral Co-A coupling), encoded by Y7U_RS08915 or Y7U_RS09460.
- H2O + Tetradecenoyl-CoA (n-C14:1CoA) -> CoA + H+ + Tetradecenoate (n-C14:1) in the cytosol. Fatty-acid-CoA thioesterase (tetradecenoate), encoded by Y7U_RS02330.
- ATP [cytosol] + CoA [cytosol] + H+ [periplasm] + Hexadecanoate (n-C16:0) [periplasm] -> AMP [cytosol] + H+ [cytosol] + Palmitoyl-CoA (n-C16:0CoA) [cytosol] + Diphosphate [cytosol]. Fatty-acid-CoA ligase (hexadecanoate transport via vectoral Co-A coupling), encoded by Y7U_RS08915 or Y7U_RS09460.
- H2O + Palmitoyl-CoA (n-C16:0CoA) -> CoA + H+ + Hexadecanoate (n-C16:0) in the cytosol. Fatty-acid-CoA thioesterase (hexadecanoate) (EC 3.1.2.22, 3.1.2.2), encoded by Y7U_RS02330.
- ATP [cytosol] + CoA [cytosol] + H+ [periplasm] + Hexadecenoate (n-C16:1) [periplasm] -> AMP [cytosol] + H+ [cytosol] + Hexadecenoyl-CoA (n-C16:1CoA) [cytosol] + Diphosphate [cytosol]. Fatty-acid-CoA ligase (hexadecenoate transport via vectoral Co-A coupling), encoded by Y7U_RS09460 or Y7U_RS08915.
- H2O + Hexadecenoyl-CoA (n-C16:1CoA) -> CoA + H+ + Hexadecenoate (n-C16:1) in the cytosol. Fatty-acid-CoA thioesterase (hexadecenoate), encoded by Y7U_RS02330.
- ATP [cytosol] + CoA [cytosol] + H+ [periplasm] + Octadecanoate (n-C18:0) [periplasm] -> AMP [cytosol] + H+ [cytosol] + Diphosphate [cytosol] + Stearoyl-CoA (n-C18:0CoA) [cytosol]. Fatty-acid-CoA ligase (octadecanoate transport via vectoral Co-A coupling), encoded by Y7U_RS08915 or Y7U_RS09460.
- H2O + Stearoyl-CoA (n-C18:0CoA) -> CoA + H+ + Octadecanoate (n-C18:0) in the cytosol. Fatty-acid-CoA thioesterase (octadecanoate) (EC 3.1.2.2), encoded by Y7U_RS02330.
- Acetyl-CoA + D-Glucosamine 1-phosphate -> N-Acetyl-D-glucosamine 1-phosphate + CoA + H+ in the cytosol. Glucosamine-1-phosphate N-acetyltransferase (EC 2.3.1.4, 2.3.1.157), encoded by glmU [Y7U_RS18400].
- N-Acetyl-D-glucosamine 1-phosphate + H+ + UTP -> Diphosphate + UDP-N-acetyl-D-glucosamine in the cytosol. UDP-N-acetylglucosamine diphosphorylase (EC 2.7.7.23), encoded by glmU [Y7U_RS18400].
- UDP-N-acetyl-D-glucosamine + Undecaprenyl phosphate -> UMP + Undecaprenyl diphospho N-acetyl-glucosamine in the cytosol. UDP-N-acetylglucosamine:undecaprenylphosphate N-acetylglucosamine -1-phosphate transferase, encoded by Y7U_RS18140.
- UDP-N-acetyl-D-mannosaminouronate + Undecaprenyl diphospho N-acetyl-glucosamine -> H+ + UDP + Undecaprenyl-diphospho-N-acetylglucosamine-N-acetylmannosaminuronate in the cytosol. UDP-N-acetyl-D-mannosaminuronic acid transferase (EC 2.4.1.180), encoded by Y7U_RS18085.
- DTDP-4-acetamido-4,6-dideoxy-D-galactose + Undecaprenyl-diphospho-N-acetylglucosamine-N-acetylmannosaminuronate -> DTDP + H+ + Undecaprenyl-diphospho N-acetylglucosamine-N-acetylmannosaminuronate-N-acetamido-4,6-dideoxy-D-galactose in the cytosol. DTDP-N-4-acetamido-4,6-dideoxy-D-galactose transferase (EC 2.4.1.325), encoded by Y7U_RS18095.
- Phosphoenolpyruvate + UDP-N-acetyl-D-glucosamine -> Phosphate + UDP-N-acetyl-3-O-(1-carboxyvinyl)-D-glucosamine in the cytosol. UDP-N-acetylglucosamine 1-carboxyvinyltransferase (EC 2.5.1.7), encoded by Y7U_RS16520.
- H+ + NADPH + UDP-N-acetyl-3-O-(1-carboxyvinyl)-D-glucosamine -> NADP+ + UDP-N-acetylmuramate in the cytosol. UDP-N-acetylenolpyruvoylglucosamine reductase (EC 1.3.1.98), encoded by murB [Y7U_RS17170].
- L-Alanine + ATP + UDP-N-acetylmuramate -> ADP + H+ + Phosphate + UDP-N-acetylmuramoyl-L-alanine in the cytosol. UDP-N-acetylmuramoyl-L-alanine synthetase (EC 6.3.2.8), encoded by Y7U_RS00465.
- ATP + D-Glutamate + UDP-N-acetylmuramoyl-L-alanine -> ADP + H+ + Phosphate + UDP-N-acetylmuramoyl-L-alanyl-D-glutamate in the cytosol. UDP-N-acetylmuramoyl-L-alanyl-D-glutamate synthetase (EC 6.3.2.9), encoded by murD [Y7U_RS00450].
- Meso-2,6-Diaminoheptanedioate + ATP + UDP-N-acetylmuramoyl-L-alanyl-D-glutamate -> ADP + H+ + Phosphate + UDP-N-acetylmuramoyl-L-alanyl-D-gamma-glutamyl-meso-2,6-diaminopimelate in the cytosol. UDP-N-acetylmuramoyl-L-alanyl-D-glutamyl-meso-2,6-diaminopimelate synthetase (EC 6.3.2.13), encoded by murE [Y7U_RS00435].
- UDP-N-acetyl-D-glucosamine <-> UDP-N-acetyl-D-mannosamine in the cytosol. UDP-N-acetylglucosamine 2-epimerase (EC 5.1.3.14), encoded by Y7U_RS18130.
- H2O + 2 NAD+ + UDP-N-acetyl-D-mannosamine -> 3 H+ + 2 NADH + UDP-N-acetyl-D-mannosaminouronate in the cytosol. UDP-N-acetyl-D-mannosamine oxidoreductase (EC 1.1.1.336), encoded by wecC [Y7U_RS18125].
- DTTP + D-Glucose 1-phosphate + H+ -> DTDPglucose + Diphosphate in the cytosol. Glucose-1-phosphate thymidylyltransferase (EC 2.7.7.24), encoded by Y7U_RS10660 or Y7U_RS18115.
- DTDPglucose -> DTDP-4-dehydro-6-deoxy-D-glucose + H2O in the cytosol. DTDPglucose 4,6-dehydratase (EC 4.2.1.46), encoded by Y7U_RS18120 or Y7U_RS10670.
- DTDP-4-dehydro-6-deoxy-D-glucose + L-Glutamate -> 2-Oxoglutarate + DTDP-4-amino-4,6-dideoxy-D-galactose in the cytosol. DTDP-4-amino-4,6-dideoxy-D-glucose transaminase (EC 2.6.1.59), encoded by Y7U_RS18105.
- Acetyl-CoA + DTDP-4-amino-4,6-dideoxy-D-galactose -> CoA + DTDP-4-acetamido-4,6-dideoxy-D-galactose + H+ in the cytosol. DTDP-4-amino-4,6-dideoxy-D-glucose acetyltransferase (EC 2.3.1.210), encoded by Y7U_RS18110.
- DTDP-4-dehydro-6-deoxy-D-glucose -> DTDP-4-dehydro-6-deoxy-L-mannose in the cytosol. DTDP-4-dehydrorhamnose 3,5-epimerase (EC 5.1.3.13), encoded by Y7U_RS10655.
- DTDP-4-dehydro-6-deoxy-L-mannose + H+ + NADPH -> DTDP-L-rhamnose + NADP+ in the cytosol. DTDP-4-dehydrorhamnose reductase (EC 1.1.1.133), encoded by Y7U_RS10665.
- D-Fructose 6-phosphate + L-Glutamine -> D-Glucosamine 6-phosphate + L-Glutamate in the cytosol. Glutamine-fructose-6-phosphate transaminase (EC 2.6.1.16), encoded by Y7U_RS18405.
- D-Glucosamine 1-phosphate <-> D-Glucosamine 6-phosphate in the cytosol. Phosphoglucosamine mutase (EC 5.4.2.10), encoded by glmM [Y7U_RS16455].
- D-Glutamate <-> L-Glutamate in the cytosol. Glutamate racemase (EC 5.1.1.3), encoded by Y7U_RS17195.
- D-Glucose 1-phosphate + H+ + UTP -> Diphosphate + UDPglucose in the cytosol. UTP-glucose-1-phosphate uridylyltransferase (irreversible) (EC 2.7.7.9, 2.7.7.64), encoded by Y7U_RS06455.
- H2O + 2 NAD+ + UDPglucose -> 3 H+ + 2 NADH + UDP-D-glucuronate in the cytosol. UDPglucose 6-dehydrogenase (EC 1.1.1.22), encoded by Y7U_RS10605.
- H2O + 1D-myo-Inositol 1-phosphate -> Myo-Inositol + Phosphate in the cytosol. Myo-inositol 1-phosphatase (EC 3.1.3.25), encoded by Y7U_RS13205.
- H2O + Undecaprenyl diphosphate -> H+ + Phosphate + Undecaprenyl phosphate in the cytosol. Undecaprenyl-diphosphatase, encoded by Y7U_RS04370 or Y7U_RS06700 or Y7U_RS15865.
- H2O + Undecaprenyl diphosphate -> H+ + Phosphate + Undecaprenyl phosphate in the periplasm. Undecaprenyl-diphosphatase (periplasm), encoded by Y7U_RS06700 or Y7U_RS15865 or Y7U_RS04370.
- UDPgalactose -> UDP-D-galacto-1,4-furanose in the cytosol. UDPgalactopyranose mutase (EC 5.4.99.9), encoded by Y7U_RS10645.
- ATP [cytosol] + CoA [cytosol] + H+ [periplasm] + Octadecenoate (n-C18:1) [periplasm] -> AMP [cytosol] + H+ [cytosol] + Octadecenoyl-CoA (n-C18:1CoA) [cytosol] + Diphosphate [cytosol]. Fatty-acid-CoA ligase (octadecenoate transport via vectoral Co-A coupling), encoded by Y7U_RS09460 or Y7U_RS08915.
- H2O + Octadecenoyl-CoA (n-C18:1CoA) -> CoA + H+ + Octadecenoate (n-C18:1) in the cytosol. Fatty-acid-CoA thioesterase (octadecenoate), encoded by Y7U_RS02330.
- ATP [cytosol] + CoA [cytosol] + H+ [periplasm] + Hexanoate (n-C6:0) [periplasm] -> AMP [cytosol] + H+ [cytosol] + Hexanoyl-CoA (n-C6:0CoA) [cytosol] + Diphosphate [cytosol]. Fatty-acid-CoA ligase (hexanoate transport via vectoral Co-A coupling), encoded by Y7U_RS09460 or Y7U_RS08915.
- H2O + Hexanoyl-CoA (n-C6:0CoA) -> CoA + H+ + Hexanoate (n-C6:0) in the cytosol. Fatty-acid-CoA thioesterase (hexanoate), encoded by Y7U_RS02330.
- ATP [cytosol] + CoA [cytosol] + H+ [periplasm] + Octanoate (n-C8:0) [periplasm] -> AMP [cytosol] + H+ [cytosol] + Octanoyl-CoA (n-C8:0CoA) [cytosol] + Diphosphate [cytosol]. Fatty-acid-CoA ligase (octanoate transport via vectoral Co-A coupling), encoded by Y7U_RS09460 or Y7U_RS08915.
- H2O + Octanoyl-CoA (n-C8:0CoA) -> CoA + H+ + Octanoate (n-C8:0) in the cytosol. Fatty-acid-CoA thioesterase (octanoate), encoded by Y7U_RS02330.
- GDP-4-dehydro-6-deoxy-D-mannose -> GDP-4-oxo-L-fucose in the cytosol. GDP-4-dehydro-6-deoxy-D-mannose epimerase (EC 5), encoded by Y7U_RS10725.
- GDP-4-oxo-L-fucose + H+ + NADPH -> GDP-L-fucose + NADP+ in the cytosol. GDP-4-oxo-L-fucose reductase (EC 1.1.1.271), encoded by Y7U_RS10725.
- GDP-D-mannose + H2O -> GDP + H+ + D-Mannose in the cytosol. GDP-mannose mannosyl hydrolase, encoded by Y7U_RS10720.
- GDP-D-mannose + H2O -> GMP + 2 H+ + D-Mannose 1-phosphate in the cytosol. GDP-mannose phyrophosphatase (EC 3.6.1.-, 3.6.1.21), encoded by Y7U_RS12855.
- GDP + H+ + D-Mannose 1-phosphate -> GDP-D-mannose + Phosphate in the cytosol. Mannose-1-phosphate guanylyltransferase (GDP) (EC 2.7.7.22), encoded by cpsB [Y7U_RS10710].
- GDP-D-mannose -> GDP-4-dehydro-6-deoxy-D-mannose + H2O in the cytosol. GDP-D-mannose dehydratase (EC 4.2.1.47), encoded by Y7U_RS10730.

Genes: fabG, Y7U_RS18095, Y7U_RS14740, Y7U_RS05710, Y7U_RS04950, Y7U_RS00910, Y7U_RS05715, Y7U_RS12165, Y7U_RS18140, Y7U_RS18085, Y7U_RS01960, ddl, Y7U_RS06760, Y7U_RS02080, Y7U_RS12765, Y7U_RS12770, Y7U_RS02330, Y7U_RS09460, Y7U_RS08915, glmU, Y7U_RS10660, Y7U_RS18115, Y7U_RS10725, Y7U_RS10720, Y7U_RS12855, Y7U_RS18405, Y7U_RS06455, Y7U_RS10730, Y7U_RS17195, Y7U_RS13205, cpsB, mraY, glmM, Y7U_RS10665, Y7U_RS18110, Y7U_RS18105, Y7U_RS10655, Y7U_RS18120, Y7U_RS10670, Y7U_RS04370, Y7U_RS06700, Y7U_RS15865, Y7U_RS16520, murF, murE, wecC, Y7U_RS18130, murG, murD, Y7U_RS00465, murB, Y7U_RS10645, Y7U_RS10605